Curated chemical-gene interactions, Comparative Toxicogenomics Database
Organism: Mus musculus

Interactions in context:
- the compound inhibits the reaction [Tetrachlorodibenzodioxin binds to AHR protein] (PMID 22001777)
- the compound inhibits the reaction [Tetrachlorodibenzodioxin results in increased expression of CYP1A1 mRNA] (PMID 22001777)
- the compound inhibits the reaction [Tetrachlorodibenzodioxin results in increased expression of CYP1A1 protein] (PMID 22001777)
- Mefenamic Acid inhibits the reaction [SULT1A1 protein results in increased sulfation of the compound] (PMID 11181495)

Compound: harmol (MeSH C001326)
